MNXR196452: feruloyl-CoA:galactarate O-(hydroxycinnamoyl)transferase

Reaction: galactarate (MNXM1107694) + (E)-feruloyl-CoA (MNXM1369395) = 2-O-[(E)-feruloyl]-D-galactarate (MNXM1363923) + CoA (MNXM727276)
Mass and charge balanced.
Compounds:
- galactarate (MNXM1107694; chebi:16537), C6H8O8, charge -2, SMILES O=C([O-])[C@@H](O)[C@H](O)[C@H](O)[C@@H](O)C(=O)[O-]
- (E)-feruloyl-CoA (MNXM1369395; chebi:87305), C31H40N7O19P3S, charge -4, SMILES COC1=CC(/C=C/C(=O)SCCNC(=O)CCNC(=O)[C@H](O)C(C)(C)COP(=O)([O-])OP(=O)([O-])OC[C@H]2O[C@@H](N3C=NC4=C3N=CN=C4N)[C@H](O)[C@@H]2OP(=O)([O-])[O-])=CC=C1O
- 2-O-[(E)-feruloyl]-D-galactarate (MNXM1363923; chebi:58901), C16H16O11, charge -2, SMILES COC1=CC(/C=C/C(=O)O[C@@H](C(=O)[O-])[C@@H](O)[C@@H](O)[C@H](O)C(=O)[O-])=CC=C1O
- CoA (MNXM727276; chebi:57287), C21H32N7O16P3S, charge -4, SMILES CC(C)(COP(=O)([O-])OP(=O)([O-])OC[C@H]1O[C@@H](N2C=NC3=C2N=CN=C3N)[C@H](O)[C@@H]1OP(=O)([O-])[O-])[C@@H](O)C(=O)NCCC(=O)NCCS
EC numbers: 2.3.1.130 (galactarate O-hydroxycinnamoyltransferase)

The same reaction in each source database:
- KEGG R03727 (feruloyl-CoA:galactarate O-(hydroxycinnamoyl)transferase): Feruloyl-CoA + D-Galactarate <=> CoA + O-Feruloylgalactarate
- Rhea 12997: galactarate + (E)-feruloyl-CoA = 2-O-[(E)-feruloyl]-D-galactarate + CoA
- ModelSEED rxn02646 (feruloyl-CoA:galactarate O-(hydroxycinnamoyl)transferase; Feruloyl-CoA:galactarate O-(hydroxycinnamoyl)transferase; R03727; galactarate O-hydroxycinnamoyltransferase; galacturate hydroxycinnamoyltransferase): Feruloyl-CoA + Mucic acid = CoA + O-Feruloylgalactarate
- ModelSEED rxn39415 (feruloyl-CoA:galactarate O-(hydroxycinnamoyl)transferase): Feruloyl-CoA + D-Mucic acid = CoA + O-Feruloylgalactarate
